Pathway figure: Inhibitory effect of Tt-ME in RAW264.7 macrophages
Paper: Trichosanthes tricuspidata Lour. Methanol Extract Exhibits Anti-Inflammatory Activity by Targeting Syk, Src, and IRAK1 Kinase Activity. Akash Ahuja, et al. Evid Based Complement Alternat Med. 2019;2019:6879346. PMC6942823, F6
Possible Homo sapiens genes, matched automatically to the figure's text: TLR4, MYD88, SYK, SRC, IRAK1, JAK2, STAT3

Caption: Inhibitory effect of Tt-ME in RAW264.7 macrophages. Schematic diagram representing the multi-inhibitory role of Tt-ME. Tt-ME treatment inhibits NF-κB and the JAK2 signaling pathway by targeting Src, Syk tyrosine kinase, and IRAK1 kinase with respect to MAPK.
